Reaction: D-glyceraldehyde 3-phosphate (MNXM1372045) + H(+) (MNXM1) + ADP (MNXM40333) = ATP (MNXM3) + glyceraldehyde (MNXM8672)
Mass and charge balanced.
Compounds:
- D-glyceraldehyde 3-phosphate (MNXM1372045; chebi:59776), C3H5O6P, charge -2, SMILES O=C[C@H](O)COP(=O)([O-])[O-]
- H(+) (MNXM1; mnx:PROTON), H, charge 1, SMILES [H+]
- ADP (MNXM40333; chebi:456216), C10H12N5O10P2, charge -3, SMILES NC1=NC=NC2=C1N=CN2[C@@H]1O[C@H](COP(=O)([O-])OP(=O)([O-])[O-])[C@@H](O)[C@H]1O
- ATP (MNXM3; chebi:30616), C10H12N5O13P3, charge -4, SMILES NC1=NC=NC2=C1N=CN2[C@@H]1O[C@H](COP(=O)([O-])OP(=O)([O-])OP(=O)([O-])[O-])[C@@H](O)[C@H]1O
- glyceraldehyde (MNXM8672; chebi:5445), C3H6O3, charge 0, SMILES O=CC(O)CO

The same reaction in each source database:
- ModelSEED: ATP + Glycerose = ADP + H+ + Glyceraldehyde3-phosphate

Names: Triose Kinase; JM_Cre_336; triokinase
EC numbers: 2.7.1.28 (triokinase)
Source identifiers: ModelSEED rxn33975
MetaNetX MNXR180474
